Pyruvate fermentation to lactate in Rattus norvegicus (Rat)

Class: Fermentation

Sub-pathway: (S)-lactate from pyruvate
Step 1 of 1: L-lactate dehydrogenase A chain, gene Ldha, UniProt P04642, EC 1.1.1.27, 1.1.1.-
  (S)-lactate + NAD(+) <=> pyruvate + NADH + H(+) [RHEA:23444]
  2-oxoglutarate + NADH + H(+) => (S)-2-hydroxyglutarate + NAD(+) [RHEA:57172]
  Location: Cytoplasm
  Function: Interconverts simultaneously and stereospecifically pyruvate and lactate with concomitant interconversion of NADH and NAD(+). Can also use 2-oxoglutarate as substrate and catalyze the reduction of 2-oxoglutarate to L-2-hydroxyglutarate.
  Evidence for the pathway: by similarity
Step 1 of 1: L-lactate dehydrogenase B chain, gene Ldhb, UniProt P42123, EC 1.1.1.27
  (S)-lactate + NAD(+) <=> pyruvate + NADH + H(+) [RHEA:23444]
  Location: Cytoplasm. Mitochondrion inner membrane; Peripheral membrane protein
  Function: Interconverts simultaneously and stereospecifically pyruvate and lactate with concomitant interconversion of NADH and NAD(+).
  Evidence for the pathway: by similarity
Step 1 of 1: L-lactate dehydrogenase C chain, gene Ldhc, UniProt P19629, EC 1.1.1.27, 1.1.1.-
  (S)-lactate + NAD(+) <=> pyruvate + NADH + H(+) [RHEA:23444]
  2-oxoglutarate + NADH + H(+) => (S)-2-hydroxyglutarate + NAD(+) [RHEA:57172]
  Location: Cytoplasm. Cell projection, cilium, flagellum
